Organism: Jannaschia sp. (strain CCS1)

Sub-pathway: D-alanine from L-alanine
Step 1 of 1: Alanine racemase, gene alr (Jann_1739), UniProt Q28RK6, EC 5.1.1.1
  L-alanine = D-alanine [RHEA:20249]
  Cofactors: pyridoxal 5'-phosphate
  Function: Catalyzes the interconversion of L-alanine and D-alanine. May also act on other amino acids.
  Evidence for the pathway: by sequence model

Pathway: D-alanine biosynthesis (amino-acid biosynthesis) in Jannaschia sp. (strain CCS1).
